Man7GlcNAc2-protein-A12B12 (cpd36579) in ModelSEED biochemistry

formula C62H103N4O47R2, charge 1; SMILES *[NH2+][C@@H](CC(=O)N[C@@H]1O[C@H](CO)[C@@H](O[C@@H]2O[C@H](CO)[C@@H](O[C@@H]3O[C@H](CO[C@H]4O[C@H](CO[C@H]5O[C@H](CO)[C@@H](O)[C@H](O)[C@@H]5O[C@H]5O[C@H](CO)[C@@H](O)[C@H](O)[C@@H]5O)[C@@H](O)[C@H](O[C@H]5O[C@H](CO)[C@@H](O)[C@H](O)[C@@H]5O[C@H]5O[C@H](CO)[C@@H](O)[C@H](O)[C@@H]5O)[C@@H]4O)[C@@H](O)[C@H](O[C@H]4O[C@H](CO)[C@@H](O)[C@H](O)[C@@H]4O)[C@@H]3O)[C@H](O)[C@H]2NC(C)=O)[C@H](O)[C@H]1NC(C)=O)C(*)=O

Synonyms: Man7(GlcNAc)2-[protein] (isomer 7A1,2B1,2); a [(mannosyl)7(N-acetylglucosaminyl)2]-L-asparaginyl-[protein] (isomer 7A1,2B1,2); an alpha-D-Man-(1->3)-[alpha-D-Man-(1->2)-alpha-D-Man-(1->3)-[alpha-D-Man-(1->2)-alpha-D-Man-(1->6)]-alpha-D-Man-(1->6)]-beta-D-Man-(1->4)-beta-D-GlcNAc-(1->4)-beta-D-GlcNAc-1-L-asparaginyl-[protein]

MetaCyc Man7GlcNAc2-protein-A12B12

Formed in:
- H2O + Man8-GlcNAc2-protein-A123B12 <=> beta-D-Mannose + Man7GlcNAc2-protein-A12B12 (rxn43318)
Consumed in:
- H2O + Man7GlcNAc2-protein-A12B12 <=> beta-D-Mannose + Man6-GlcNAc2-protein-A12B2 (rxn47678)